Target: AQP1
Organism: Homo sapiens
Identifier: P29972
Protein name: Aquaporin-1

Regulation collected from pathway and interaction resources:
- EFEMP2 (EGF-containing fibulin-like extracellular matrix protein 2) acts on AQP1 [CellTalkDB, EMBRACE, Fantom5, HPRD, Ramilowski2015, SPIKE, iTALK; PMID 16189514, 16713569]
- KRTAP4-12 (Keratin-associated protein 4-12) acts on AQP1 [Fantom5, HPRD, Ramilowski2015, SPIKE, iTALK; PMID 16189514, 16713569]
- PRKCA (Protein kinase C alpha type) activates AQP1 [PhosphoSite, SIGNOR, iPTMnet, phosphoELM; PMID 17522053, 22334691]
- CA2 (Carbonic anhydrase 2) acts on AQP1 [Cellinker; PMID 25609088]
- CALM1 (Calmodulin-1) acts on AQP1 [CellTalkDB; PMID 27643892]
- CALM2 (Calmodulin-2) acts on AQP1 [CellTalkDB; PMID 27643892]
- CALM3 (Calmodulin-3) acts on AQP1 [CellTalkDB; PMID 27643892]
- CTNNB1 (Catenin beta-1) acts on AQP1 [Cellinker; PMID 19584911]
- EPHB2 (Ephrin type-B receptor 2) acts on AQP1 [HPRD, PhosphoPoint; PMID 10839360]
- LIN7B (Protein lin-7 homolog B) acts on AQP1 [Cellinker; PMID 19584911]
- Signalling regulators without a cited paper, each activates AQP1: AVP [Wang]
- Signalling regulators without a cited paper, each acts on AQP1: PRKCB, PRKCD, PRKCE, PRKCG [PhosphoSite, phosphoELM]
- HIF1A (Hypoxia-inducible factor 1-alpha) induces transcription of AQP1 [DoRothEA-A, ExTRI, HTRI, HTRIdb, TFe, DoRothEA confidence A; PMID 21612401, 9537326]
- GLI1 (Transcription activator GLI1) induces transcription of AQP1 [Pavlidis2021; PMID 27157540]
- hsa-miR-3194-3p targets the mRNA of AQP1 [miRTarBase; PMID 32903818]
- Phosphorylation at Thr157 by PRKCA [PhosphoSite, SIGNOR, phosphoELM; PMID 17522053]; PRKCB [PhosphoSite, phosphoELM]; PRKCG [PhosphoSite, phosphoELM]; PRKCD [PhosphoSite, phosphoELM]; PRKCE [PhosphoSite, phosphoELM]
- Phosphorylation at Thr239 by PRKCA [PhosphoSite, SIGNOR, phosphoELM; PMID 17522053]; PRKCB [PhosphoSite, phosphoELM]; PRKCG [PhosphoSite, phosphoELM]; PRKCD [PhosphoSite, phosphoELM]; PRKCE [PhosphoSite, phosphoELM]
- Binding partners, no direction known: AQP1 [DIP, HINT, HPRD, IntAct; PMID 17632520, 35835865, 36949045, 7693713, 25416956]; CCDC85B [HPRD, SPIKE; PMID 16189514]; IKZF3 [HuRI, InnateDB, IntAct; PMID 25416956, 32296183]; KCTD17 [HPRD, SPIKE; PMID 16189514]; KRTAP4-2 [HuRI, InnateDB, IntAct; PMID 25416956, 32296183]; MDFI [HPRD, HuRI, IntAct, SPIKE; PMID 16189514, 19060904, 19447967, 32296183, 16713569]; MTUS2 [HuRI, InnateDB; PMID 25416956]; RGS17 [HuRI, InnateDB, IntAct; PMID 25416956, 32296183]; TRIM23 [HuRI, InnateDB, IntAct; PMID 25416956, 32296183]; TRIP6 [HPRD, HuRI, InnateDB, IntAct, SPIKE; PMID 16189514, 25416956, 32296183, 16713569]

Intercellular roles and location: adhesion, cell adhesion, cell surface, extracellular, intracellular, ion channel, peripheral, plasma membrane, transmembrane, transporter